# methyl acetate hydrolase
KEGG ortholog K18372
Symbol: acmB
EC: 3.1.1.114

## Reactions catalysed
- Methyl acetate + H2O <=> Acetate + Methanol (R10705)

## Pathways
- Butanoate metabolism (map00650)
- Metabolic pathways (map01100)

## Functional classification
- Enzymes > 3. Hydrolases > 3.1  Acting on ester bonds > 3.1.1  Carboxylic-ester hydrolases > 3.1.1.114  methyl acetate hydrolase

## Cross-references
- COG: COG1680

## References
- Kotani T et al. Novel acetone metabolism in a propane-utilizing bacterium, Gordonia sp. strain TY-5. J Bacteriol 189:886-93 (2007) PMID:17071761
